Conflicting role of PD-1 and PD-L1 in cancer management
Commentary: Safety and feasibility of CRISPR-edited T cells in patients with refractory non-small-cell lung cancer. Rafael Rosell, et al. Front Oncol. 2020;10:1726. PMC7511626, F1

Conflicting role of PD-1 and PD-L1 in cancer management. (A) In the classical understanding of PD-1/PD-L1 regulation, PD-1 expressed on mature cytotoxic T lymphocytes reduces anti-tumor cytotoxicity via binding to tumor PD-L1. Both PD-1/PD-L1 CRISPR/Cas9-mediated PD-1 knockdown and blockade in T cells result in higher anti-tumor cytotoxicity. (B) Recent reports show that PD-1/PD-L1 blockade and/or silencing lead to PI3K/AKT and MEK/ERK1/2 pathway activation, thus inducing tumor growth and survival. The opposite effect is observed when PD-1/PD-L1 are found overexpressed in cancer cells. Figure created using BioRender.
